MNXR115742: butanoyl-CoA:electron-transfer flavoprotein 2,3-oxidoreductase

Reaction: butanoyl-CoA + an oxidized electron-transfer flavoprotein = (2E)-butenoyl-CoA + a reduced electron-transfer flavoprotein
Not balanced or not checked.
EC numbers: 1.3.8.1 (short-chain acyl-CoA dehydrogenase)

The same reaction in each source database:
- MetaCyc BUTYRYL-COA-DEHYDROGENASE-RXN (butanoyl-CoA:electron-transfer flavoprotein 2,3-oxidoreductase): butanoyl-CoA + an oxidized electron-transfer flavoprotein + H+ <=> crotonyl-CoA + a reduced electron-transfer flavoprotein
- ModelSEED rxn19247 (short-chain acyl-coenzyme A dehydrogenase; 3-hydroxyacyl CoA reductase; BUTYRYL-COA-DEHYDROGENASE-RXN.c; butanoyl-CoA:(acceptor) 2,3-oxidoreductase; butanoyl-CoA:electron-transfer flavoprotein 2,3-oxidoreductase; butyryl coenzyme A dehydrogenase; butyryl dehydrogenase; butyryl-CoA dehydrogenase; enoyl-coenzyme A reductase; ethylene reductase; short-chain acyl CoA dehydrogenase; unsaturated acyl coenzyme A reductase; unsaturated acyl-CoA reductase): H+ + Butyryl-CoA + ETF-Oxidized = Crotonyl-CoA + ETF-Reduced
